Glycolysis in Gillisella vitis (Agrobacterium vitis)

Class: Carbohydrate degradation

Sub-pathway: pyruvate from D-glyceraldehyde 3-phosphate
Step 5 of 5: Pyruvate kinase, gene ttuE, UniProt P70789, EC 2.7.1.40
  pyruvate + ATP = phosphoenolpyruvate + ADP + H(+) [RHEA:18157]
  Cofactors: Mg(2+), K(+)
Step 5 of 5: Pyruvate kinase, gene ttuE, UniProt Q44473, EC 2.7.1.40
  pyruvate + ATP = phosphoenolpyruvate + ADP + H(+) [RHEA:18157]
  Cofactors: Mg(2+), K(+)
